One subsystem of OptFlux repository model iRsp1095, a genome-scale metabolic model of an organism that the file does not name: 1 reaction.

- UDP-glucose ⇌ UDP-D-galactose in the cytosol. UDP-galactose 4-epimerase, no gene assigned.

Subsystem: Galactose metabolism